MNXR189527: 5"-Deoxyadenosine transport from the mitochondria to the cytosol

Reaction: 5'-deoxyadenosine [side 1] = 5'-deoxyadenosine [side 2]
Mass and charge balanced. Transport between compartments.
Compounds:
- 5'-deoxyadenosine (MNXM1103313; chebi:17319), C10H13N5O3, charge 0, SMILES C[C@H]1O[C@@H](N2C=NC3=C2N=CN=C3N)[C@H](O)[C@@H]1O

The same reaction in each source database:
- BiGG DAD5t_c (5"-Deoxyadenosine transport from the mitochondria to the cytosol): 5'-Deoxyadenosine [cytosol] = 5'-Deoxyadenosine [mitochondrion]
- BiGG DAD5t_h (5"-Deoxyadenosine transport from the chloroplast to the cytosol): 5'-Deoxyadenosine [cytosol] = 5'-Deoxyadenosine [chloroplast]
- BiGG DM_dad_5_c (DM dad 5): 5'-Deoxyadenosine [model boundary] = 5'-Deoxyadenosine [cytosol]
- BiGG EX_dad_5_e (5'-Deoxyadenosine exchange): 5'-Deoxyadenosine [model boundary] = 5'-Deoxyadenosine [extracellular]
- ModelSEED rxn13822 (deoxyadenosine transport; DAD-5t): 5'-Deoxyadenosine [inside] = 5'-Deoxyadenosine [outside]
- ModelSEED rxn33776 (TR_met416_c_p): 5'-Deoxyadenosine [inside] = 5'-Deoxyadenosine [outside]
- ModelSEED rxn33779 (TR_met416_c_m): 5'-Deoxyadenosine [inside] = 5'-Deoxyadenosine [outside]
- VMH HMR_9637: 5-Deoxyadenosine [cytosol] => 5-Deoxyadenosine [extracellular]
